Organism: Oenococcus oeni (strain ATCC BAA-331 / PSU-1)

Member: Phosphate acyltransferase, gene plsX (OEOE_0450), UniProt Q04GL5, EC 2.3.1.274
  a fatty acyl-[ACP] + phosphate = an acyl phosphate + holo-[ACP] [RHEA:42292]
  Location: Cytoplasm
  Function: Catalyzes the reversible formation of acyl-phosphate (acyl-PO(4)) from acyl-[acyl-carrier-protein] (acyl-ACP). This enzyme utilizes acyl-ACP as fatty acyl donor, but not acyl-CoA.
  Evidence for the pathway: by sequence model

Pathway: phospholipid metabolism (lipid metabolism) in Oenococcus oeni (strain ATCC BAA-331 / PSU-1).
